Gap Junction-forming Connexin (Connexin)
Organism: Homo sapiens
Source: TCDB, family

Members (14):
GJA1, GJA3, GJA4, GJA5, GJA8, GJB1, GJB2, GJB3, GJB4, GJC1, GJC3, GJD2, GJD3, GJD4